# T-box(Trp) regulon

Organism: Clostridium botulinum A str. ATCC 3502
Source: RegPrecise 3
Regulator type: RNA regulatory element
Size: 2 genes in 2 operons
Method: comparative genomics reconstruction; positions are relative to the first gene's start codon

Regulated operons:
- trpS. Element: TTAATATTTTAAGAA... at -288 (score 97.2). Genes: trpS (CBO3331): Tryptophanyl-tRNA synthetase (EC 6.1.1.2) ## proteobacterial type.
- trpP. Element: CTAATTCATTGATAA... at -478 (score 105.6). Genes: trpP (CBO2919): Substrate-specific component TrpP of tryptophan ECF transporter.

Biological process: Amino acid metabolism
Effector: Trp-tRNA
Regulator family: RF00230
Regulog: T-box(Trp) - Clostridiaceae
